Organism: Homo sapiens

Receptors in cell-cell communication lists:
1. GRIA1 (Glutamate receptor 1): listed by CellChatDB v2; Glutamate signalling; non-protein signaling; PMID 24155668, 14612154
2. GRIA2 (Glutamate receptor 2): listed by CellChatDB v2; Glutamate signalling; non-protein signaling; PMID 24155668, 14612154
3. GRIA3 (Glutamate receptor 3): listed by CellChatDB v2; Glutamate signalling; non-protein signaling; PMID 24155668, 14612154
4. GRIA4 (Glutamate receptor 4): listed by CellChatDB v2; Glutamate signalling; non-protein signaling; PMID 24155668, 14612154
5. GRIK1 (Glutamate receptor ionotropic, kainate 1): listed by CellChatDB v2; Glutamate signalling; non-protein signaling; PMID 24155668, 14612154
6. GRIK1+GRIK4: listed by CellChatDB v2; Glutamate signalling; non-protein signaling; PMID 24155668, 31776169, 32594024
7. GRIK1+GRIK5: listed by CellChatDB v2; Glutamate signalling; non-protein signaling; PMID 24155668, 31776169, 32594024
8. GRIK2 (Glutamate receptor ionotropic, kainate 2): listed by CellChatDB v2; Glutamate signalling; non-protein signaling; PMID 24155668, 14612154
9. GRIK2+GRIK4: listed by CellChatDB v2; Glutamate signalling; non-protein signaling; PMID 24155668, 31776169, 32594024
10. GRIK2+GRIK5: listed by CellChatDB v2; Glutamate signalling; non-protein signaling; PMID 24155668, 31776169, 32594024
11. GRIK3 (Glutamate receptor ionotropic, kainate 3): listed by CellChatDB v2; Glutamate signalling; non-protein signaling; PMID 24155668, 14612154
12. GRIK3+GRIK4: listed by CellChatDB v2; Glutamate signalling; non-protein signaling; PMID 24155668, 31776169, 32594024
13. GRIK3+GRIK5: listed by CellChatDB v2; Glutamate signalling; non-protein signaling; PMID 24155668, 31776169, 32594024
14. GRIN1+GRIN2A: listed by CellChatDB v2; Glutamate signalling; non-protein signaling; PMID 24155668, 31776169, 32594024
15. GRIN1+GRIN2B: listed by CellChatDB v2; Glutamate signalling; non-protein signaling; PMID 24155668, 31776169, 32594024
16. GRIN1+GRIN2C: listed by CellChatDB v2; Glutamate signalling; non-protein signaling; PMID 24155668, 31776169, 32594024
17. GRIN1+GRIN2D: listed by CellChatDB v2; Glutamate signalling; non-protein signaling; PMID 24155668, 31776169, 32594024
18. GRM1 (Metabotropic glutamate receptor 1): listed by CellChatDB v2; Glutamate signalling; non-protein signaling; PMID 24155668, 14612154
19. GRM2 (Metabotropic glutamate receptor 2): listed by CellChatDB v2; Glutamate signalling; non-protein signaling; PMID 24155668, 14612154
20. GRM3 (Metabotropic glutamate receptor 3): listed by CellChatDB v2; Glutamate signalling; non-protein signaling; PMID 24155668, 14612154
21. GRM4 (Metabotropic glutamate receptor 4): listed by CellChatDB v2; Glutamate signalling; non-protein signaling; PMID 24155668, 14612154
22. GRM5 (Metabotropic glutamate receptor 5): listed by CellChatDB v2; Glutamate signalling; non-protein signaling; PMID 24155668, 14612154
23. GRM6 (Metabotropic glutamate receptor 6): listed by CellChatDB v2; Glutamate signalling; non-protein signaling; PMID 24155668, 14612154
24. GRM7 (Metabotropic glutamate receptor 7): listed by CellChatDB v2; Glutamate signalling; non-protein signaling; PMID 24155668, 14612154
25. GRM8 (Metabotropic glutamate receptor 8): listed by CellChatDB v2; Glutamate signalling; non-protein signaling; PMID 24155668, 14612154

Ligand: SLC17A7+GLS2